Pathway: selenocysteinyl-tRNA(Sec) biosynthesis
Organism: Haemophilus influenzae (strain 86-028NP)

Class: Aminoacyl-tRNA biosynthesis

Sub-pathway: L-seryl-tRNA(Sec) from L-serine and tRNA(Sec)
Step 1 of 1: Serine--tRNA ligase, gene serS (NTHI0200), UniProt Q4QP70, EC 6.1.1.11
  tRNA(Ser) + L-serine + ATP = L-seryl-tRNA(Ser) + AMP + diphosphate + H(+) [RHEA:12292]
  tRNA(Sec) + L-serine + ATP = L-seryl-tRNA(Sec) + AMP + diphosphate + H(+) [RHEA:42580]
  Location: Cytoplasm
  Evidence for the pathway: by sequence model

Sub-pathway: selenocysteinyl-tRNA(Sec) from L-seryl-tRNA(Sec) (bacterial route)
Step 1 of 1: L-seryl-tRNA(Sec) selenium transferase, gene selA (NTHI0835), UniProt Q4QML1, EC 2.9.1.1
  L-seryl-tRNA(Sec) + selenophosphate + H(+) = L-selenocysteinyl-tRNA(Sec) + phosphate [RHEA:22728]
  Cofactors: pyridoxal 5'-phosphate
  Location: Cytoplasm
  Function: Converts seryl-tRNA(Sec) to selenocysteinyl-tRNA(Sec) required for selenoprotein biosynthesis.
  Evidence for the pathway: by sequence model
